Glycogen biosynthesis in Streptococcus pneumoniae serotype 2 (strain D39 / NCTC 7466)

Class: Glycan biosynthesis

Member: Glycogen synthase, gene glgA (SPD_1008), UniProt Q04KG5, EC 2.4.1.21
  [(1->4)-alpha-D-glucosyl](n) + ADP-alpha-D-glucose = [(1->4)-alpha-D-glucosyl](n+1) + ADP + H(+) [RHEA:18189]
  Function: Synthesizes alpha-1,4-glucan chains using ADP-glucose.
  Evidence for the pathway: by sequence model
Member: 1,4-alpha-glucan branching enzyme GlgB, gene glgB (SPD_1005), UniProt Q04KG8, EC 2.4.1.18
  Transfers a segment of a (1->4)-alpha-D-glucan chain to a primary hydroxy group in a similar glucan chain.
  Evidence for the pathway: by sequence model
Member: Glucose-1-phosphate adenylyltransferase, gene glgC (SPD_1006), UniProt Q04KG7, EC 2.7.7.27
  alpha-D-glucose 1-phosphate + ATP + H(+) = ADP-alpha-D-glucose + diphosphate [RHEA:12120]
  Evidence for the pathway: by sequence model
